Caption: Schematic representation of sphingolipid metabolism. The de novo synthesis pathway begins in the cytosolic leaflet of the smooth endoplasmic reticulum (ER). It starts with the condensation of palmitoyl coenzyme A (CoA) and serine, followed by several enzymatic reactions (red arrows) leading to the formation of sphinganine, sphingosine (S) and then ceramide (Cer). Once generated, Cer is transported to the Golgi apparatus where it is converted to sphingomyelin (SM) by SM synthase (SMS). SM is then transported to the plasma membrane where under specific condition/stimulation, SM can be reconverted in Cer by sphingomyelinase (SMase) that is further transformed into S and with the help of sphingosine kinases (SKs) is phosphorylated, thus leading to the generation of the bioactive lipid S1-phosphate (S1P) that is transported outside the membrane. Of note, the production of S1P is also possible in the lysosomes (salvage pathway) where SM is converted into Cer and then S. The S1P generated in this pathway can be either transported outside the cells or is reconverted into S by S1P phosphatase (SPP). S is finally transformed into Cer by Cer synthase.
Paper: Sex Differences in Cardiovascular Diseases: A Matter of Estrogens, Ceramides, and Sphingosine 1-Phosphate. Beatrice Arosio, et al. Int J Mol Sci. 2022 Apr;23(7):4009. PMC8999971, F1
Pathway figure: Sex Differences in Cardiovascular Diseases: A Matter of Estrogens, Ceramides, and Sphingosine 1-Phosphate
